Pathway: lipid IV(A) biosynthesis
Organism: Actinobacillus pleuropneumoniae serotype 7 (strain AP76)

Class: Glycolipid biosynthesis

Sub-pathway: lipid IV(A) from (3R)-3-hydroxytetradecanoyl-[acyl-carrier-protein] and UDP-N-acetyl-alpha-D-glucosamine
Step 1 of 6: Acyl-[acyl-carrier-protein]--UDP-N-acetylglucosamine O-acyltransferase, gene lpxA (APP7_0431), UniProt B3H0S1, EC 2.3.1.129
  a (3R)-hydroxyacyl-[ACP] + UDP-N-acetyl-alpha-D-glucosamine = a UDP-3-O-[(3R)-3-hydroxyacyl]-N-acetyl-alpha-D-glucosamine + holo-[ACP] [RHEA:67812]
  Location: Cytoplasm
  Evidence for the pathway: by sequence model
Step 2 of 6: UDP-3-O-acyl-N-acetylglucosamine deacetylase, gene lpxC (APP7_0024), UniProt B3GZL4, EC 3.5.1.108
  a UDP-3-O-[(3R)-3-hydroxyacyl]-N-acetyl-alpha-D-glucosamine + H2O = a UDP-3-O-[(3R)-3-hydroxyacyl]-alpha-D-glucosamine + acetate [RHEA:67816]
  Cofactors: Zn(2+)
  Evidence for the pathway: by sequence model
Step 6 of 6: Tetraacyldisaccharide 4'-kinase, gene lpxK (APP7_1328), UniProt B3H250, EC 2.7.1.130
  a lipid A disaccharide + ATP = a lipid IVA + ADP + H(+) [RHEA:67840]
  Evidence for the pathway: by sequence model
